Type: complex
Organism: Homo sapiens

Curated causal relations that act on it:
1. FCN1 (Ficolin-1) is a component of [this complex].
  Evidence (PMID 16116205; Homo sapiens): M-ficolin was localized in secretory granules in the cytoplasm of neutrophils, monocytes, and type II alveolar epithelial cells in lung. M-ficolin precipitated with mannose-binding lectin-associated serine proteases (MASP)-1 and MASP-2 in a co-immunoprecipitation assay, indicating that M-ficolin forms complexes with MASP-1 and MASP-2. M-ficolin-MASP complexes activated complement on N-acetylglucosamine (GlcNAc)-coated microplates in a C4 deposition assay.
2. MASP1 (Mannan-binding lectin serine protease 1) is a component of [this complex].
  Evidence (PMID 16116205; Homo sapiens): M-ficolin was localized in secretory granules in the cytoplasm of neutrophils, monocytes, and type II alveolar epithelial cells in lung. M-ficolin precipitated with mannose-binding lectin-associated serine proteases (MASP)-1 and MASP-2 in a co-immunoprecipitation assay, indicating that M-ficolin forms complexes with MASP-1 and MASP-2. M-ficolin-MASP complexes activated complement on N-acetylglucosamine (GlcNAc)-coated microplates in a C4 deposition assay.
3. MASP2 (Mannan-binding lectin serine protease 2) is a component of [this complex].
  Evidence (PMID 16116205; Homo sapiens): M-ficolin was localized in secretory granules in the cytoplasm of neutrophils, monocytes, and type II alveolar epithelial cells in lung. M-ficolin precipitated with mannose-binding lectin-associated serine proteases (MASP)-1 and MASP-2 in a co-immunoprecipitation assay, indicating that M-ficolin forms complexes with MASP-1 and MASP-2. M-ficolin-MASP complexes activated complement on N-acetylglucosamine (GlcNAc)-coated microplates in a C4 deposition assay.

Regulated entity: Ficolin lectin-protease complex
Identifier: SIGNOR-C649
Members: FCN1, MASP1, MASP2